An enzyme class
Reactions measured:
- H2O + N-(3-(2-Furyl)-acryloyl)-phenylalanyl-phenylalanine <-> Phenylalanine + N-(3-(2-Furyl)-acryloyl)-phenylalanine
- H2O + N-Benzoyl-L-tyrosine ethyl ester <-> Ethanol + N-Benzoyl-L-tyrosine
- H2O + D-Ala-Leu-enkephalinamide <-> NH3 + D-Ala-Leu-enkephalin

EC 3.4.16.5, carboxypeptidase C (SABIO-RK enzyme)
Other names: carboxypeptidase Y; serine carboxypeptidase I; cathepsin A; lysosomal protective protein; deamidase; lysosomal carboxypeptidase A; phaseolin
Class: Hydrolases > Acting on peptide bonds (peptide hydrolases) > Serine-type carboxypeptidases